A drug

[Properties]
* Source: Eupatorium fortunei
* Component: p-Cymene, Coumarin, O-Coumaric acid, Neryl acetate, Thymohydroquinone, Euparin, Methyl thymyl ester

[Efficacy]
* Diuretic, Hypoglycemic

This drug is Boneset.
KEGG drug D09180

[Classification]
* Risk category of Japanese OTC drugs > Second-class OTC drugs > Crude drugs > Boneset
* Crude drugs > Dicot plants: asterids > Asteraceae (daisy family)

[Comment]
* Asteraceae (daisy family) Boneset whole harb (bud stage)

[Cross-references]
* PubChem: 96025860
